Pathway figure: Physiological mechanism of insulin
Paper: Emerging Nano- and Micro-Technologies Used in the Treatment of Type-1 Diabetes. Rosita Primavera, et al. Nanomaterials (Basel). 2020 Apr;10(4):789. PMC7221526, Figure 2
Text mining of the figure suggests these Homo sapiens genes: SLC2A4, IRS1, PIK3CA, PIK3CG, PIK3R3, PIK3R4, PIK3CB, PIK3CD, PIK3R5, PIK3R6, AKT2, AKT3, AKT1, CD36

Caption: Physiological mechanism of insulin. The insulin receptor is a tyrosine kinase receptor which is a heterotetrameric glycoprotein, consisting of 2 extracellular α and 2 transmembrane β subunits linked together by disulfide bonds. The α subunits carry insulin binding sites, while β subunits have tyrosine kinase activity, involved in intracellular signaling. When insulin binds the α subunits of its receptor, the PIK3K-signaling pathway is activated. It stimulates glucose transport across cell membrane by translocation of glucose transporter GLUT4 to the plasma membrane, increasing rate of glucose influx, promoting glycogen synthesis and lipogenesis.
